Organism: Methylococcus capsulatus (strain ATCC 33009 / NCIMB 11132 / Bath)

Sub-pathway: chorismate from D-erythrose 4-phosphate and phosphoenolpyruvate
Step 2 of 7: 3-dehydroquinate synthase, gene aroB (MCA0331), UniProt Q60BY2, EC 4.2.3.4
  7-phospho-2-dehydro-3-deoxy-D-arabino-heptonate = 3-dehydroquinate + phosphate [RHEA:21968]
  Cofactors: Co(2+), Zn(2+), NAD(+)
  Location: Cytoplasm
  Function: Catalyzes the conversion of 3-deoxy-D-arabino-heptulosonate 7-phosphate (DAHP) to dehydroquinate (DHQ).
  Evidence for the pathway: by sequence model
Step 3 of 7: 3-dehydroquinate dehydratase, gene aroQ (MCA1044), UniProt Q60A28, EC 4.2.1.10
  3-dehydroquinate = 3-dehydroshikimate + H2O [RHEA:21096]
  Evidence for the pathway: by sequence model
Step 4 of 7: Shikimate dehydrogenase (NADP(+)), gene aroE (MCA2794), UniProt Q603L1, EC 1.1.1.25
  shikimate + NADP(+) = 3-dehydroshikimate + NADPH + H(+) [RHEA:17737]
  Evidence for the pathway: by sequence model
Step 5 of 7: Shikimate kinase, gene aroK (MCA0330), UniProt Q60BY3, EC 2.7.1.71
  shikimate + ATP = 3-phosphoshikimate + ADP + H(+) [RHEA:13121]
  Cofactors: Mg(2+)
  Location: Cytoplasm
  Function: Catalyzes the specific phosphorylation of the 3-hydroxyl group of shikimic acid using ATP as a cosubstrate.
  Evidence for the pathway: by sequence model
Step 6 of 7: 3-phosphoshikimate 1-carboxyvinyltransferase, gene aroA (MCA1415), UniProt Q608S5, EC 2.5.1.19
  3-phosphoshikimate + phosphoenolpyruvate => 5-O-(1-carboxyvinyl)-3-phosphoshikimate + phosphate [RHEA:21256]
  Location: Cytoplasm
  Evidence for the pathway: by sequence model
Step 7 of 7: Chorismate synthase, gene aroC (MCA0702), UniProt Q60AY5, EC 4.2.3.5
  5-O-(1-carboxyvinyl)-3-phosphoshikimate = chorismate + phosphate [RHEA:21020]
  Cofactors: FMNH2
  Function: Catalyzes the anti-1,4-elimination of the C-3 phosphate and the C-6 proR hydrogen from 5-enolpyruvylshikimate-3-phosphate (EPSP) to yield chorismate, which is the branch point compound that serves as the starting substrate for the three terminal pathways of aromatic amino acid biosynthesis. This reaction introduces a second double bond into the aromatic ring system.
  Evidence for the pathway: by sequence model

Pathway: chorismate biosynthesis (metabolic intermediate biosynthesis) in Methylococcus capsulatus (strain ATCC 33009 / NCIMB 11132 / Bath).
